Pathway: pentose phosphate pathway
Organism: Clostridium botulinum (strain Langeland / NCTC 10281 / Type F)

Class: Carbohydrate degradation

Sub-pathway: D-glyceraldehyde 3-phosphate and beta-D-fructose 6-phosphate from D-ribose 5-phosphate and D-xylulose 5-phosphate (non-oxidative stage)
Step 2 of 3: Transaldolase, gene tal (CLI_1378), UniProt A7GCY3, EC 2.2.1.2
  D-sedoheptulose 7-phosphate + D-glyceraldehyde 3-phosphate = D-erythrose 4-phosphate + beta-D-fructose 6-phosphate [RHEA:17053]
  Location: Cytoplasm
  Evidence for the pathway: by sequence model
